Organism: Homo sapiens

Receptors in cell-cell communication lists:
ICAM1 (Intercellular adhesion molecule 1): listed by Baccin 2019 (via LIANA), CellPhoneDB (via LIANA), ICELLNET (via LIANA), OmniPath ligrecextra; PMID 12808052
F11R (Junctional adhesion molecule A): listed by CellPhoneDB (via LIANA), OmniPath ligrecextra; most lists have ligand and receptor the other way round
ICAM2 (Intercellular adhesion molecule 2): listed by Baccin 2019 (via LIANA), ICELLNET (via LIANA); most lists have ligand and receptor the other way round
ICAM3 (Intercellular adhesion molecule 3): listed by CellPhoneDB (via LIANA), ICELLNET (via LIANA)
CD226 (CD226 antigen): listed by Baccin 2019 (via LIANA)

Ligand: ITGAL+ITGB2